# CPA Superfamily (Transporter Classification Database)

Chang A.B., Lin R., Studley W.K., Tran C.V., Saier M.H. Jr. 2004. Phylogeny as a Guide to Structure and Function of Membrane Transport Proteins. Mol Membr Biol. 21(3):171-81.
Chen, J.S., V. Reddy, J.H. Chen, M.A. Shlykov, W.H. Zheng, J. Cho, M.R. Yen, and M.H. Saier, Jr. (2011). Phylogenetic characterization of transport protein superfamilies: superiority of SuperfamilyTree programs over those based on multiple alignments. J. Mol. Microbiol. Biotechnol. 21: 83-96.
2.A.36 - The Monovalent Cation:Proton Antiporter-1 (CPA1) Family
2.A.37 - The Monovalent Cation:Proton Antiporter-2 (CPA2) Family
2.A.70 - The Malonate:Na+ Symporter (MSS) Family
2.A.98 - The Putative Sulfate Exporter (PSE) Family
3.B.1 - The Na+-transporting Carboxylic Acid Decarboxylase (NaT-DC) Family